Caption: Intermediates of glycolysis (a). Intermediates of the pentose phosphate pathway (b). Total amount of PPP metabolites in the plasma appears to be increased with respect to the control. Intermediates of the glycerol shuttle (c). The columns represent the mean ± SD (n = 15) metabolite concentration over hypogonadal plasma. *p < 0.05, **p < 0.01, against hypogonadal men
Paper: Metabolic patterns in insulin-sensitive male hypogonadism. Giuseppina Fanelli, et al. Cell Death Dis. 2018 Jun;9(6):653. PMC5974275, F2
Pathway figure: Metabolic patterns in insulin-sensitive male hypogonadism
